Regulated entity: IKBKE
Type: protein
Organism: Homo sapiens
Identifier: Q14164
Protein name: Inhibitor of nuclear factor kappa-B kinase subunit epsilon

Curated causal relations that act on it:
MAVS (Mitochondrial antiviral-signaling protein) up-regulates the activity of IKBKE by binding.
  Evidence (PMID 25636800; Homo sapiens): After ligand binding, cGAS and RIG-I signal through respective adaptor proteins STING and MAVS to recruit the kinases IKK and TBK1, which then activate the transcription factors NF-κB and interferon regulatory factor 3 (IRF3), respectively.

MOV10 (RNA helicase MOV-10) up-regulates the activity of IKBKE by binding.
  Evidence (PMID 27016603; Homo sapiens, HEK-293 cell): MOV10 enhances IRF3 activation and IRF3-mediated gene induction. This indicated that MOV10-mediated antiviral activity is most likely mediated through IKKε and not through TBK1. Involvement of IKKε was further established by examining the physical interaction of MOV10 and IKKε.

TBK1 (Serine/threonine-protein kinase TBK1) up-regulates the activity of IKBKE by binding.
  Evidence (PMID 18353649; Homo sapiens): Whereas nemo assembles some but not all ikk complexes [12,13], recent reports provide strong experimental evidence for a role of tank [also called traf-interacting protein (i-traf)], nak-associated protein (nap1) and similar to nap1 tbk1 adaptor (sintbad) in the assembly of tbk1 and ikk-e kinase complexes that phosphorylate irf3 and irf7 and promote type i ifn gene induction

EGFR (Epidermal growth factor receptor) up-regulates the activity of IKBKE by phosphorylation at Tyr153 (GEEGQSIyKLTDFGA), Tyr179 (SVYGTEEyLHPDMYE).
  Evidence (PMID 27287717; Homo sapiens): EGFR phosphorylates IKBKE at tyrosine-153 and -179 residues. To understand the mechanism by which IKBKE is activated by mutant EGFR, we first investigated if activating mutation of EGFR is able to form a complex with IKBKE.
  Evidence (PMID 27287717; Homo sapiens): To understand the mechanism by which IKBKE is activated by mutant EGFR, we first investigated if activating mutation of EGFR is able to form a complex with IKBKE. While wild-type and mutant EGFR directly interacted with IKBKE, only mutant EGFR phosphorylated IKBKE on residues Y153 and Y179.
  Evidence (PMID 27287717; Homo sapiens): EGFRL858R/T790M phosphorylates IKBKE at tyrosine residues. While wild-type and mutant EGFR directly interacted with IKBKE, only mutant EGFR phosphorylated IKBKE on residues Y153 and Y179.

IKBKE (Inhibitor of nuclear factor kappa-B kinase subunit epsilon) up-regulates the activity of IKBKE by phosphorylation at Thr501 (ELRSRLRtLAEVLSR).
  Evidence (PMID 24882218; Homo sapiens, A-549 cell): As previously reported, IKKε underwent rapid activation by auto-phosphorylation on T501 upon IFNβ treatment of control A549 cells, which was impaired by TRIM6si (Figure 4D)

ORF4b (Non-structural protein ORF4b, Betacoronavirus England 1) down-regulates the activity of IKBKE by binding.
  Evidence (PMID 26631542; Homo sapiens): Previous studies have shown that MERS-CoV ORF4b antagonizes the early antiviral alpha/beta interferon (IFN-α/β) response, which may significantly contribute to MERS-CoV pathogenesis; however, the underlying mechanism is poorly understood. Here, we found that ORF4b in the cytoplasm could specifically bind to TANK binding kinase 1 (TBK1) and IκB kinase epsilon (IKKε), suppress the molecular interaction between mitochondrial antiviral signaling protein (MAVS) and IKKε, and inhibit IFN regulatory factor 3 (IRF3) phosphorylation and subsequent IFN-β production. these results indicate that MERS-CoV ORF4b inhibits the induction of type I IFN through a direct interaction with IKKε/TBK1 in the cytoplasm

N-[3-[[5-iodo-4-[3-[[oxo(thiophen-2-yl)methyl]amino]propylamino]-2-pyrimidinyl]amino]phenyl]-1-pyrrolidinecarboxamide (chemical) down-regulates IKBKE by chemical inhibition.
  Evidence (Other; Homo sapiens; Selleck)

PPM1A (Protein phosphatase 1A) down-regulates the activity of IKBKE by dephosphorylation at Ser172 (DDDEKFVsVYGTEEY).
  Evidence (PMID 27419230; Homo sapiens): PPM1A directly dephosphorylates both MAVS and TBK1 and IKKepsilon. In a similar in vitro phosphatase assay, incubation of PPM1A also eliminated TBK1 and IKKepsilon phosphorylation at Ser 172 residue, evidenced by phospho-S172 immunoblotting (XREF_FIG, F and G). These observations suggest that PPM1A may block kinase activities of TBK1 and IKKepsilon.